cg0979 regulon
Corynebacterium glutamicum ATCC 13032, CoryneRegNet 7

Repressed targets (3):
Operon starting at cg0979
  - cg0978: experimental
  - cg0979: site gttactgggtatc, experimental
  - cg0977: experimental
